Type: protein
Organism: Homo sapiens

Curated causal relations that act on it:
1. PLK1 (Serine/threonine-protein kinase PLK1) acts, with unknown effect, on [this protein] by phosphorylation at Thr155 (YSTNGKItFDDYIAC).
  Evidence (PMID 24427308; Homo sapiens): [this protein] interacts physically with plk1, is phosphorylated by plk1 and induces plk1 autophosphorylation, thereby regulating kinase activity.

Regulated entity: SRI
Identifier: P30626
Protein name: Sorcin